2-methyl-1,3,6-trihydroxy-9,10-anthraquinone-3-O-(6'-O-acetyl)-alpha-rhamnosyl(1-2)-beta-glucoside
organism not stated, Comparative Toxicogenomics Database, MeSH C558507

Effects on cell and tissue processes:
- 2-methyl-1,3,6-trihydroxy-9,10-anthraquinone-3-O-(6'-O-acetyl)-alpha-rhamnosyl(1-2)-beta-glucoside results in decreased alpha-glucosidase activity (PMID 31071387)
